A drug

## Properties
Formula: C26H27Cl2FN6O3
Exact mass: 560.1506
Mol weight: 561.43

## Efficacy
Antineoplastic, Anaplastic lymphoma kinase (ALK) inhibitor

## Targets
ALK (CD246)

## Pathways of the targets
Pathways in cancer (hsa05200)

## Metabolism
Enzyme: CYP3A

## Class
Antineoplastic
DG01918  Tyrosine kinase inhibitor
DG03136  ALK inhibitor
Metabolizing enzyme substrate
DG01633  CYP3A/CYP3A4 substrate

Name of this drug: Ensartinib (USAN)
KEGG drug D11346

## Classification
Drug groups > Antineoplastic > DG01918  Tyrosine kinase inhibitor > DG03136  ALK inhibitor > DG02996  Ensartinib
Drug groups > Metabolizing enzyme substrate > DG01633  CYP3A/CYP3A4 substrate > DG02996  Ensartinib
Target-based classification of drugs > Protein kinases > Receptor tyrosine kinases (RTK) > ALK family > ALK (CD246)
Drug metabolizing enzymes and transporters [br08309.html] > Drug metabolizing enzymes

## Comment
Chemical structure group: DG02996
Product (DG02996): D11356<US>

## Cross-references
CAS: 1370651-20-9
PubChem: 384585324
